EC 1.13.11.12: linoleate 13S-lipoxygenase (BRENDA) (part 5 of 5)
Reaction: alpha-linolenate + O2 = (9Z,11E,13S,15Z)-13-hydroperoxyoctadeca-9,11,15-trienoate

Storage:
- -80°C, 100 mM borate buffer, pH 10, 30% glycerol; Glycine max [Jacquot 2008b]

Crystal structure:
- mutant enzyme A420G, sitting drop vapor diffusion method, using 12% (w/v) polyethylene glycol 3350, 0.2 M MgCl2 and 0.1 M tris(hydroxymethyl)-aminomethane at pH 7.1; Pseudomonas aeruginosa [Kalms 2017]

Cloning:
- DNA and amino acid sequence determination and analysis, sequence comparisons, recombinant expression of His-tagged enzyme in Escherichia coli strain ER2566; Burkholderia thailandensis [An 2015]
- Escherichia coli BL21 cells carrying the plasmid PT7-7/L1 VTSLO-11; Glycine max [Jacquot 2008b]
- expressed in Escherichia coli BL21(DE3) cells; Pseudomonas aeruginosa, Myxococcus xanthus [Kalms 2017, Qian 2017]
- expressed in Escherichia coli BL21(DE3)pLysS and Rosetta(DE3)pLysS cells; Glycine max [Osipova 2010]
- expressed in Escherichia coli BL21-AI (DE3) cells; Triticum turgidum subsp. durum [Menga 2020]
- expressed in Escherichia coli NiCo21(DE3) cells; Arabidopsis thaliana [Maynard 2021]
- expressed in tobacco leaves; Vitis vinifera [Pilati 2017]
- expression in Escherichia coli; Hordeum vulgare, Solanum tuberosum, Nostoc punctiforme [Vörös 1998, Royo 1996, Lang 2007]
- expression in insect cells; Arabidopsis thaliana [Bannenberg 2008]
- gene CmLOX10, DNA and amino acid sequence determination and analysis, sequence comparison and phylogenetic analysis, recombinant expression of His-tagged full-length enzyme in Escherichia coli strain BL21(DE3); Cucumis melo var. makuwa [Cao 2016]
- gene CmLOX13, DNA and amino acid sequence determination and analysis, sequence comparison and phylogenetic analysis, recombinant expression of His-tagged truncated enzyme in Escherichia coli strain BL21(DE3); Cucumis melo var. makuwa [Cao 2016]
- gene FoxLOX, DNA and amino acid sequence determination and analysis, phylogenetic analysis and sequence comparison, recombinnat expression of His-tagged enzyme; Fusarium oxysporum [Brodhun 2013]
- gene LOX2b, RT-PCR and real-time quantitative PCR expression analysis, 22 putative LOX genes in apple, gene expression analysis throughout ripening reveals that only six LOXs are expressed in a ripening-dependent manner, overview. DNA and amino acid sequence determination and analysis, recombinant expression of N-terminally His-tagged or untagged LOX genes endoing for isozymes LOX1:Md:1a, L, X1:Md:1c, LOX2:Md:2a, and LOX2:Md:2b, containing an enterokinase cleavage recognition site in the first case, in Saccharomyces cerevisiae strain INVSc1; Malus domestica [Schiller 2015]
- gene rci-1, DNA and amino acid sequence determination and analysis, realtime PCR expression analysis, the gene shows a cultivar/tissue specific expression; Oryza sativa [Roychowdhury 2016]
- gene tomloxD, overexpression in transgenic tomato plants, introduction of the binary vector pLoxD into Agrobacterium tumefaciens LBA4404 by the freeze-thaw method, phenotype, overview; Solanum lycopersicum [Hu 2013]
- into a pcDNA3.1 vector and introduced into HCT-116 and HT-29 cells; Homo sapiens [Cimen 2009]
- isoenzyme Oep1LOX2 and Oep2LOX2; Olea europaea [Padilla 2009]
- LOX1 ORF cloned into vector pET30a(+) for overexpression in Escherichia coli. LOX1-green GFP fusion construct, under the control of the cauliflower mosaic virus 35S promoter, expressed in Arabidopsis plants. Transgenic rice lines carrying either sense or antisense constructs under the control of a cauliflower mosaic virus 35S promoter; Oryza sativa [Wang 2008]
- Oep1LOX2 and Oep2LOX2 ligated into vector pQE-80 L and overexpressed in Escherichia coli strain XL1-Blue; Olea europaea [Padilla 2009]
- overexpression and secretion of extracellular enzyme in Escherichia coli strain Rosetta(DE3) using the enzyme's endogenous signal peptide; Pseudomonas aeruginosa [Lu 2013]
- recombinant baculovirus expressing LOX2 (pFastBac) plasmid transferred into Escherichia coli DH10Bac containing the baculovirus shuttle vector bMON14272 and the helper plasmid pMON7124. Recombinant bacmid DNA transfected into High Five insect cells; Arabidopsis thaliana [Bannenberg 2008]
- recombinant baculovirus expressing LOX3 (pFastBac) plasmid transferred into Escherichia coli DH10Bac containing the baculovirus shuttle vector bMON14272 and the helper plasmid pMON7124. Recombinant bacmid DNA transfected into High Five insect cells; Arabidopsis thaliana [Bannenberg 2008]
- recombinant baculovirus expressing LOX4 (pFastBac) plasmid transferred into Escherichia coli DH10Bac containing the baculovirus shuttle vector bMON14272 and the helper plasmid pMON7124. Recombinant bacmid DNA transfected into High Five insect cells; Arabidopsis thaliana [Bannenberg 2008]
- recombinant baculovirus expressing LOX6 (pFastBac) plasmid transferred into Escherichia coli DH10Bac containing the baculovirus shuttle vector bMON14272 and the helper plasmid pMON7124. Recombinant bacmid DNA transfected into High Five insect cells; Arabidopsis thaliana [Bannenberg 2008]
- recombinant overexpression of His-tagged enzyme in Escherichia coli BL21(DE3); Pseudomonas aeruginosa [Banthiya 2015]
- vector pQE30-LOX expressed in Escherichia coli M15 cells; Olea europaea [Palmieri-Thiers 2009]

Purification:
- ammonium sulfate precipitation, anion-exchange column chromatography and hydrophobic column chromatography; Glycine max [Osipova 2010]
- ammonium sulfate precipitation, HiTrap Q column chromatography, DEAE Sepharose column chromatography, and Sephacryl S-100 gel filtration; Glycine max [Park 2020]
- by affinity chromatography; Olea europaea [Padilla 2009]
- by ammonium sulphate precipitation and ion-exchange chromatography, 55fold with a yield of 5.6%; Olea europaea [Williams 2008]
- by Ni-affinity chromatography and gel filtration, 26fold; Olea europaea [Palmieri-Thiers 2009]
- by sonication, centrifugation and gel filtration; Glycine max [Jacquot 2008b]
- isoenzyme Oep1LOX2 and Oep2LOX2; Olea europaea [Padilla 2009]
- native enzyme 203.5fold by gel filtration and anion exchange chromatography; Lasiodiplodia theobromae [Patel 2015]
- native enzyme 578fold by gel filtration and anion exchange chromatography; Lasiodiplodia theobromae [Patel 2015]
- Ni-NTA agarose column chromatography; Pseudomonas aeruginosa [Kalms 2017]
- Ni-NTA column chromatography; Arabidopsis thaliana, Triticum turgidum subsp. durum, Myxococcus xanthus [Maynard 2021, Menga 2020, Qian 2017]
- recombinant extracellular enzyme 13.5fold from Escherichia coli strain Rosetta (DE3) cell supernatant b two different steps of anion exchange chromatography; Pseudomonas aeruginosa [Lu 2013]
- recombinant His-tagged enzyme from Escherichia coli BL21(DE3)by nickel affinity chromatography and; Pseudomonas aeruginosa [Banthiya 2015]
- recombinant His-tagged enzyme from Escherichia coli strain ER2566 by HisTrap affinity chromatographyand dialysis; Burkholderia thailandensis [An 2015]
- recombinant His-tagged enzymes from Saccharomyces cerevisiae strain INVSc1 by nickel affinity chromatographyand ultrafiltration; Malus domestica [Schiller 2015]
- recombinant His-tagged full-length enzyme from Escherichia coli strain BL21(DE3) by nickel affinity chromatography; Cucumis melo var. makuwa [Cao 2016]
- recombinant His-tagged truncated enzyme from Escherichia coli strain BL21(DE3) by nickel affinity chromatography; Cucumis melo var. makuwa [Cao 2016]
- soluble LOX purified with His bind kits; Oryza sativa [Wang 2008]

Application:
- the enzyme can be used for decolorization purposes in pulp, textile, and wastewater treatment industries; Myxococcus xanthus [Qian 2017]
- the manipulating of the expression of the LOX gene may provide a basis for advancing both the fundamental and applied biology of rice; Oryza sativa [Wang 2008]
- biotechnology (the tomloxD gene encoding the enzyme has potential applications in engineering cropping plants that are resistant to biotic and/or abiotic stress factors); Solanum lycopersicum [Hu 2013]
- food industry (addition of LOX1 and LOX2 altered the elasticity as well as viscosity of dough prepared from bleached wheat flour, LOX improves the dough rheology); Lasiodiplodia theobromae [Patel 2015]
- food industry (lipoxygenase is widely used in food industry to improve aroma, rheological, or baking properties of foods); Pseudomonas aeruginosa [Lu 2013]
- medicine (15 lipoxygenase 1 is abundant in asthmatic human airway epithelial cells and binds phosphatidylethanolamine-binding protein 1 (PEBP1), leading to generation of hydroperoxy-phospholipids, which drive ferroptotic cell death. 15LO1, PEBP1, and glutathione peroxidase 4 GPX4 activity drives abnormal asthmatic redox biology, to enhance type 2 inflammatory responses. In vitro, type 2 inflammatory cytokine IL-13 induces 15LO1 generation of hydroperoxy-phospholipids, which lowers intracellular GSH and increased extracellular GSSG levels. Lowering GSH further by inhibiting cystine transporter SLC7A11 enhances type 2 inflammatory protein expression and ferroptosis. Ex vivo, redox imbalances correspond to 15LO1 and SLC7A11 expression, type 2 inflammatory biomarkers, and worsen clinical outcomes); Homo sapiens [Nagasaki 2022]
- medicine (15-LO-1 expression in colorectal carcinoma may contribute to the inhibition of metastatic capacity in vitro and can be exploited for therapeutic purposes); Homo sapiens [Cimen 2009]
- medicine (induction of 15-LOX-1-mediated down-regulation of a PPAR-gamma and COX-2 pathway by honokiol is a therapeutic strategy for gastric cancer); Homo sapiens [Liu 2010]
- medicine (the LOX/4-nitroso-N,N-dimethylaniline method is able to highlight high antioxidant activity values in durum wheat grains, as well as synergistic interactions among antioxidants from different extracts, and so provide a more comprehensive and integrated determination of antioxidant activity, which is essential for a total antioxidant activity assessment and may provide a more realistic quantification of food antioxidant effectiveness in preventing diseases); Glycine max [Pastore 2009]
- medicine (when treating type 2 diabetic wild-type mice and transgenic mice ubiquitously overexpressing 15-LOX-1 with menhaden (fish) oil, there is a trend for the severity of diabetic peripheral neuropathy-related deficits to be less in the diabetic transgenic mice compared to the diabetic wild-type mice. Treating diabetic wild-type and transgenic mice with menhaden oil improves the diabetic peripheral neuropathy-related endpoints with a trend for greater improvement or protection by menhaden oil observed in the diabetic transgenic mice); Homo sapiens [Coppey 2021]
- synthesis (application of the enzyme in the production of 13-hydroxyoctadecadienoic acid); Burkholderia thailandensis [An 2015]

Names used:
- (13S)-lipoxygenase; Ipomoea nil [Nam 2012]
- 13-lipoxygenase; Olea europaea, Solanum tuberosum, Glycine max, Solanum lycopersicum, Fusarium oxysporum, Vitis vinifera, Arabidopsis thaliana, Sorghum bicolor [Padilla 2009, Royo 1996, Osipova 2010, Keereetaweep 2010, Hu 2013, Brodhun 2013, Pilati 2017, Upadhyay 2019, Maynard 2021, Block 2020]
- 13-LOX; Glycine max, Nicotiana attenuata, Oryza sativa, Gracilaria dura, Solanum lycopersicum, Raphanus sativus, Arabidopsis thaliana, Triticum turgidum subsp. durum [Keereetaweep 2010, Allmann 2010, Roychowdhury 2016, Zhou 2014, Upadhyay 2019, Wang 2019, Maynard 2021, Menga 2020]
- 13S-lipoxygenase; Arabidopsis thaliana, Glycine max [Bannenberg 2008, Park 2020]
- 15-lipoxygenase-1; Homo sapiens [Liu 2010]
- 15-LOX-1; Homo sapiens [Liu 2010, Goftari 2019]
- 9/13-LOX; Olea europaea [Palmieri-Thiers 2009]
- acidic lipoxygenase; Myxococcus xanthus [Qian 2017]
- Alox15; Homo sapiens [Goftari 2019]
- arachidonic acid 15S-lipoxygenating enzyme; Pseudomonas aeruginosa [Kalms 2017]
- AtLOX-2; Arabidopsis thaliana [Bannenberg 2008]
- AtLOX-3; Arabidopsis thaliana [Bannenberg 2008]
- AtLOX-4; Arabidopsis thaliana [Bannenberg 2008]
- AtLOX-6; Arabidopsis thaliana [Bannenberg 2008]
- CmLOX10; Cucumis melo var. makuwa [Cao 2016]
- CmLOX13; Cucumis melo var. makuwa [Cao 2016]
- iron 13S-lipoxygenase; Fusarium oxysporum [Brodhun 2013]
- liipoxygenase; Pseudomonas aeruginosa [Lu 2013]
- linoleate 13-lipoxygenase; Nostoc punctiforme [Lang 2007]
- linoleate 13S-lipoxygenase; Burkholderia thailandensis [An 2015]
- linoleate oxygen oxidoreductase; Malus domestica [Schiller 2015]
- linoleate: oxygen oxidoreductase; Lens culinaris, Pisum sativum subsp. sativum [Liburdi 2021]
- linoleate:oxygen oxidoreductase; Oryza sativa [Wang 2008]
- lipoxygenase; Malus domestica [Schiller 2015]
- lipoxygenase 2; Glycine max [Osipova 2010]
- lipoxygenase-1; Glycine max [Jacquot 2008a, Pastore 2009, Knaup 2009, Jacquot 2008b, Kubo 2008, Ha 2010, Chohany 2011]
- lipoxygenase-2; Arabidopsis thaliana [Bannenberg 2008]
- lipoxygenase-3; Arabidopsis thaliana [Bannenberg 2008]
- lipoxygenase-4; Arabidopsis thaliana [Bannenberg 2008]
- lipoxygenase-6; Arabidopsis thaliana [Bannenberg 2008]
- LO-1; Glycine max [Jacquot 2008a, Jacquot 2008b]
- LOX; Aspergillus flavus, Glycine max, Brassica oleracea var. gemmifera, Olea europaea, Momordica charantia, Hordeum vulgare, Pseudomonas aeruginosa, Ipomoea nil, Solanum lycopersicum, Fusarium oxysporum, Malus domestica, Cucumis melo var. makuwa, Lens culinaris, Pisum sativum subsp. sativum, Myxococcus xanthus [Horowitz Brown 2008, Detsi 2009, Bruinsma 2010, Williams 2008, Hornung 2008, Tamas 2009, Rajic 2010, Lu 2013, Nam 2012, Hu 2013, Brodhun 2013, Banthiya 2015, Schiller 2015, Cao 2016, Kalms 2017, Park 2020, Liburdi 2021, Qian 2017]
- LOX-1; Glycine max [Pastore 2009, Zheng 2010a, Zheng 2010b]
- LOX-2; Glycine max [Osipova 2010]
- LOX1; Oryza sativa, Lasiodiplodia theobromae [Wang 2008, Patel 2015]
- LOX10 (isoform); Solanum lycopersicum, Raphanus sativus [Upadhyay 2019, Wang 2019]
- LOX11 (isoform); Solanum lycopersicum, Raphanus sativus [Upadhyay 2019, Wang 2019]
- LOX12 (isoform); Solanum lycopersicum [Upadhyay 2019]
- LOX2; Hordeum vulgare, Olea europaea, Arabidopsis thaliana, Nicotiana attenuata, Lasiodiplodia theobromae, Triticum turgidum subsp. durum [Garbe 2006, Padilla 2009, Bannenberg 2008, Allmann 2010, Patel 2015, Menga 2020]
- LOX2 (isoform); Arabidopsis thaliana [Maynard 2021]
- LOX2:Hv:1; Hordeum vulgare [Vörös 1998]
- LOX2:Md:2b; Malus domestica [Schiller 2015]
- LOX2b; Malus domestica [Schiller 2015]
- LOX3; Arabidopsis thaliana, Nicotiana attenuata [Bannenberg 2008, Allmann 2010]
- LOX3 (isoform); Solanum lycopersicum, Raphanus sativus, Arabidopsis thaliana [Upadhyay 2019, Wang 2019, Maynard 2021]
- LOX4; Arabidopsis thaliana [Bannenberg 2008]
- LOX4 (isoform); Solanum lycopersicum, Raphanus sativus, Arabidopsis thaliana [Upadhyay 2019, Wang 2019, Maynard 2021]
- LOX6; Arabidopsis thaliana [Bannenberg 2008]
- LOX6 (isoform); Raphanus sativus, Arabidopsis thaliana [Wang 2019, Maynard 2021]
- LOX7 (isoform); Raphanus sativus [Wang 2019]
- LOX8 (isoform); Raphanus sativus [Wang 2019]
- LOX9 (isoform); Raphanus sativus [Wang 2019]
- LoxA; Vitis vinifera [Pilati 2017]
- Lpx-A2; Triticum turgidum subsp. durum [Menga 2020]
- MSD2 (Multiseeded2); Sorghum bicolor [Block 2020]
- Oep1LOX2; Olea europaea [Padilla 2009]
- Oep2LOX2; Olea europaea [Padilla 2009]
- omega-6 linoleate lipoxygenase; Burkholderia thailandensis [An 2015]
- PA-LOX; Pseudomonas aeruginosa [Banthiya 2015]
- RCI-1; Oryza sativa [Roychowdhury 2016]
- SBLO-1; Glycine max [Chohany 2011]
- secreted lipoxygenase; Pseudomonas aeruginosa [Banthiya 2015]
- SLO; Glycine max [Seyedi 2009, Sadeghian 2009]
- soybean lipoxygenase-1; Glycine max [Chohany 2011]
- StLOX2; Solanum tuberosum [Royo 1996]
- StLOX3; Solanum tuberosum [Royo 1996]
- type-1 LOX; Casuarina glauca, Datisca glomerata [Demchenko 2012]
- type-2 13-LOX; Malus domestica [Schiller 2015]

References:
[Garbe 2006] Garbe, L.A.; Barbosa de Almeida, R.; Nagel, R.; Wackerbauer, K.; Tressl, R. Dual positional and stereospecificity of lipoxygenase isoenzymes from germinating barley (green malt): biotransformation of free and esterified linoleic acid (2006), J. Agric. Food Chem., 54, 946-955.
[Horowitz Brown 2008] Horowitz Brown, S.; Zarnowski, R.; Sharpee, W.C.; Keller, N.P. Morphological transitions governed by density dependence and lipoxygenase activity in Aspergillus flavus (2008), Appl. Environ. Microbiol., 74, 5674-5685.
[Palmieri-Thiers 2009] Palmieri-Thiers, C.; Canaan, S.; Brunini, V.; Lorenzi, V.; Tomi, F.; Desseyn, J.L.; Garscha, U.; Oliw, E.H.; Berti, L.; Maury, J. A lipoxygenase with dual positional specificity is expressed in olives (Olea europaea L.) during ripening (2009), Biochim. Biophys. Acta, 1791, 339-346.
[Jacquot 2008a] Jacquot, C.; Peng, S.; van der Donk, W.A. Kinetic isotope effects in the oxidation of arachidonic acid by soybean lipoxygenase-1 (2008), Bioorg. Med. Chem. Lett., 18, 5959-5962.
[Seyedi 2009] Seyedi, S.M.; Jafari, Z.; Attaran, N.; Sadeghian, H.; Saberi, M.R.; Riazi, M.M. Design, synthesis and SAR studies of 4-allyoxyaniline amides as potent 15-lipoxygenase inhibitors (2009), Bioorg. Med. Chem., 17, 1614-1622.
[Sadeghian 2009] Sadeghian, H.; Attaran, N.; Jafari, Z.; Saberi, M.R.; Pordel, M.; Riazi, M.M. Design and synthesis of 4-methoxyphenylacetic acid esters as 15-lipoxygenase inhibitors and SAR comparative studies of them (2009), Bioorg. Med. Chem., 17, 2327-2335.
[Detsi 2009] Detsi, A.; Majdalani, M.; Kontogiorgis, C.A.; Hadjipavlou-Litina, D.; Kefalas, P. Natural and synthetic 2-hydroxy-chalcones and aurones: Synthesis, characterization and evaluation of the antioxidant and soybean lipoxygenase inhibitory activity (2009), Bioorg. Med. Chem., 17, 8073-8085.
[Cimen 2009] Cimen, I.; Tuncay, S.; Banerjee, S. 15-Lipoxygenase-1 expression suppresses the invasive properties of colorectal carcinoma cell lines HCT-116 and HT-29 (2009), Cancer Sci., 100, 2283-2291.
[Vörös 1998] Vörös, K.; Feussner, I.; Kühn, H.; Lee, J.; Graner, A.; Löbler, M.; Parthier, B.; Wasternack, C. Characterization of a methyljasmonate-inducible lipoxygenase from barley (Hordeum vulgare cv. Salome) leaves (1998), Eur. J. Biochem., 251, 36-44.
[Pastore 2009] Pastore, D.; Laus, M.N.; Tozzi, D.; Fogliano, V.; Soccio, M.; Flagella, Z. New tool to evaluate a comprehensive antioxidant activity in food extracts: Bleaching of 4-nitroso-N,N-dimethylaniline catalyzed by soybean lipoxygenase-1 (2009), J. Agric. Food Chem., 28, 9682-9292.
[Padilla 2009] Padilla, M.N.; Hernandez, M.L.; Sanz, C.; Martínez-Rivas, J.M. Functional characterization of two 13-lipoxygenase genes from olive fruit in relation to the biosynthesis of volatile compounds of virgin olive oil (2009), J. Agric. Food Chem., 57, 9097-9107.
[Royo 1996] Royo, J.; Vancanneyt, G.; Perez, A.G.; Sanz, C.; Störmann, K.; Rosahl, S.; Sanchez-Serrano, J.J. Characterization of three potato lipoxygenases with distinct enzymatic activities and different organ-specific and wound-regulated expression patterns (1996), J. Biol. Chem., 271, 21012-21009.
[Bannenberg 2008] Bannenberg, G.; Martínez, M.; Hamberg, M.; Castresana, C. Diversity of the enzymatic activity in the lipoxygenase gene family of Arabidopsis thaliana (2008), Lipids, 44, 85-95.
[Knaup 2009] Knaup, B.; Oehme, A.; Valotis, A.; Schreier, P. Anthocyanins as lipoxygenase inhibitors (2009), Mol. Nutr. Food Res., 53, 617-624.
[Bruinsma 2010] Bruinsma, M.; van Broekhoven, S.; Poelman, E.H.; Posthumus, M.A.; Mueller, M.J.; van Loon, J.J.; Dicke, M. Inhibition of lipoxygenase affects induction of both direct and indirect plant defences against herbivorous insects (2010), Oecologia, 162, 393-404.
[Jacquot 2008b] Jacquot, C.; McGinley, C.M.; Plata, E.; Holman, T.R.; van der Donk, W.A. Synthesis of 11-thialinoleic acid and 14-thialinoleic acid, inhibitors of soybean and human lipoxygenases (2008), Org. Biomol. Chem., 6, 4242-4252.
[Lang 2007] Lang, I.; Feussner, I. Oxylipin formation in Nostoc punctiforme (PCC73102) (2007), Phytochemistry, 68, 1120-1127.
[Williams 2008] Williams, M.; Harwood, J.L. Characterisation of lipoxygenase isoforms from olive callus cultures (2008), Phytochemistry, 69, 2532-2538.
[Hornung 2008] Hornung, E.; Kunze, S.; Liavonchanka, A.; Zimmermann, G.; Kühn, D.; Fritsche, K.; Renz, A.; Kühn, H.; Feussner, I. Identification of an amino acid determinant of pH regiospecificity in a seed lipoxygenase from Momordica charantia (2008), Phytochemistry, 69, 2774-2780.
[Wang 2008] Wang, R.; Shen, W.; Liu, L.; Jiang, L.; Liu, Y.; Su, N.; Wan, J. A novel lipoxygenase gene from developing rice seeds confers dual position specificity and responds to wounding and insect attack (2008), Plant Mol. Biol., 66, 401-414.
[Tamas 2009] Tamas, L.; Dudikova, J.; Durcekova, K.; Haluskova, L.; Huttova, J.; Mistrik, I. Effect of cadmium and temperature on the lipoxygenase activity in barley root tip (2009), Protoplasma, 235, 17-25.
[Kubo 2008] Kubo, I.; Ha, T.J.; Tsujimoto, K.; Tocoli, F.E.; Green, I.R. Evaluation of lipoxygenase inhibitory activity of anacardic acids (2008), Z. Naturforsch. C, 63, 539-546.
[Osipova 2010] Osipova, E.V.; Lantsova, N.V.; Chechetkin, I.R.; Mukhitova, F.K.; Hamberg, M.; Grechkin, A.N. Hexadecanoid pathway in plants: Lipoxygenase dioxygenation of (7Z,10Z,13Z)-hexadecatrienoic acid (2010), Biochemistry (Moscow), 75, 708-716.
[Liu 2010] Liu, S.H.; Shen, C.C.; Yi, Y.C.; Tsai, J.J.; Wang, C.C.; Chueh, J.T.; Lin, K.L.; Lee, T.C.; Pan, H.C.; Sheu, M.L. Honokiol inhibits gastric tumourigenesis by activation of 15-lipoxygenase-1 and consequent inhibition of peroxisome proliferator-activated receptor-gamma and COX-2-dependent signals (2010), Br. J. Pharmacol., 160, 1963-1972.
[Ha 2010] Ha, T.J.; Shimizu, K.; Ogura, T.; Kubo, I. Inhibition mode of soybean lipoxygenase-1 by quercetin (2010), Chem. Biodivers., 7, 1893-1903.
[Rajic 2010] Rajic, Z.; Hadjipavlou-Litina, D.; Pontiki, E.; Kralj, M.; Suman, L.; Zorc, B. The novel ketoprofen amides--synthesis and biological evaluation as antioxidants, lipoxygenase inhibitors and cytostatic agents (2010), Chem. Biol. Drug Des., 75, 641-652.
[Keereetaweep 2010] Keereetaweep, J.; Kilaru, A.; Feussner, I.; Venables, B.J.; Chapman, K.D. Lauroylethanolamide is a potent competitive inhibitor of lipoxygenase activity (2010), FEBS Lett., 584, 3215-3222.
[Zheng 2010a] Zheng, Y.; Brash, A.R. Formation of a cyclopropyl epoxide via a leukotriene A synthase-related pathway in an anaerobic reaction of soybean lipoxygenase-1 with 15S-hydroperoxyeicosatetraenoic acid: evidence that oxygen access is a determinant of secondary reactions with fatty acid hydroperoxides (2010), J. Biol. Chem., 285, 13427-13436.
[Zheng 2010b] Zheng, Y.; Brash, A.R. On the role of molecular oxygen in lipoxygenase activation: comparison and contrast of epidermal lipoxygenase-3 with soybean lipoxygenase-1 (2010), J. Biol. Chem., 285, 39876-39887.
[Allmann 2010] Allmann, S.; Halitschke, R.; Schuurink, R.C.; Baldwin, I.T. Oxylipin channelling in Nicotiana attenuata: lipoxygenase 2 supplies substrates for green leaf volatile production (2010), Plant Cell Environ., 33, 2028-2040.
[Lu 2013] Lu, X.; Zhang, J.; Liu, S.; Zhang, D.; Xu, Z.; Wu, J.; Li, J.; Du, G.; Chen, J. Overproduction, purification, and characterization of extracellular lipoxygenase of Pseudomonas aeruginosa in Escherichia coli (2013), Appl. Microbiol. Biotechnol., 97, 5793-5800.
[Chohany 2011] Chohany, L.E.; Bishop, K.A.; Camic, H.; Sup, S.J.; Findeis, P.M.; Clapp, C.H. Cationic substrates of soybean lipoxygenase-1 (2011), Bioorg. Chem., 39, 94-100.
[Nam 2012] Nam, K.H.; Yoshihara, T. Interactions among LOX metabolites regulate temperature-mediated flower bud formation in morning glory (Pharbitis nil) (2012), J. Plant Physiol., 169, 1815-1820.
[Demchenko 2012] Demchenko, K.; Zdyb, A.; Feussner, I.; Pawlowski, K. Analysis of the subcellular localisation of lipoxygenase in legume and actinorhizal nodules (2012), Plant Biol., 14, 56-63.
[Hu 2013] Hu, T.; Zeng, H.; Hu, Z.; Qv, X.; Chen, G. Overexpression of the tomato 13-lipoxygenase gene TomloxD increases generation of endogenous jasmonic acid and resistance to Cladosporium fulvum and high temperature (2013), Plant Mol. Biol. Rep., 31, 1141-1149.
[Brodhun 2013] Brodhun, F.; Cristobal-Sarramian, A.; Zabel, S.; Newie, J.; Hamberg, M.; Feussner, I. An iron 13S-lipoxygenase with an alpha-linolenic acid specific hydroperoxidase activity from Fusarium oxysporum (2013), PLoS ONE, 8, e64919.
[Patel 2015] Patel, D.D.; Patel, R.R.; Thakkar, V.R. Purification, characterization and application of lipoxygenase isoenzymes from Lasiodiplodia theobromae (2015), Appl. Biochem. Biotechnol., 175, 513-525 .
[An 2015] An, J.U.; Kim, B.J.; Hong, S.H.; Oh, D.K. Characterization of an omega-6 linoleate lipoxygenase from Burkholderia thailandensis and its application in the production of 13-hydroxyoctadecadienoic acid (2015), Appl. Microbiol. Biotechnol., 99, 5487-5497 .
[Banthiya 2015] Banthiya, S.; Pekarova, M.; Kuhn, H.; Heydeck, D. Secreted lipoxygenase from Pseudomonas aeruginosa exhibits biomembrane oxygenase activity and induces hemolysis in human red blood cells (2015), Arch. Biochem. Biophys., 584, 116-124 .
[Roychowdhury 2016] Roychowdhury, M.; Li, X.; Qi, H.; Li, W.; Sun, J.; Huang, C.; Wu, D. Functional characterization of 9-/13-LOXs in rice and silencing their expressions to improve grain qualities (2016), BioMed Res. Int., 2016, 4275904.
[Schiller 2015] Schiller, D.; Contreras, C.; Vogt, J.; Dunemann, F.; Defilippi, B.G.; Beaudry, R.; Schwab, W. A dual positional specific lipoxygenase functions in the generation of flavor compounds during climacteric ripening of apple (2015), Hortic. Res., 2, 15003-15015 .
[Zhou 2014] Zhou, G.; Ren, N.; Qi, J.; Lu, J.; Xiang, C.; Ju, H.; Cheng, J.; Lou, Y. The 9-lipoxygenase Osr9-LOX1 interacts with the 13-lipoxygenase-mediated pathway to regulate resistance to chewing and piercing-sucking herbivores in rice (2014), Physiol. Plant., 152, 59-69 .
[Cao 2016] Cao, S.; Chen, H.; Zhang, C.; Tang, Y.; Liu, J.; Qi, H. Heterologous expression and biochemical characterization of two lipoxygenases in oriental melon, Cucumis melo var. makuwa Makino (2016), PLoS ONE, 11, e0153801 .
[Pilati 2017] Pilati, S.; Brazzale, D.; Guella, G.; Milli, A.; Ruberti, C.; Biasioli, F.; Zottini, M.; Moser, C. The onset of grapevine berry ripening is characterized by reactive oxygen species accumulation and 13-lipoxygenase-derived galactolipid peroxides in the chloroplasts (2017), Acta Hortic., 1157, 105-112 .
[Kalms 2017] Kalms, J.; Banthiya, S.; Galemou Yoga, E.; Hamberg, M.; Holzhutter, H.G.; Kuhn, H.; Scheerer, P. The crystal structure of Pseudomonas aeruginosa lipoxygenase Ala420Gly mutant explains the improved oxygen affinity and the altered reaction specificity (2017), Biochim. Biophys. Acta, 1862, 463-473 .
[Park 2020] Park, J.Y.; Kim, C.H.; Choi, Y.; Park, K.M.; Chang, P.S. Catalytic characterization of heterodimeric linoleate 13S-lipoxygenase from black soybean (Glycine max (L.) Merr.) (2020), Enzyme Microb. Technol., 139, 109595 .
[Upadhyay 2019] Upadhyay, R.K.; Handa, A.K.; Mattoo, A.K. Transcript abundance patterns of 9- and 13-lipoxygenase subfamily gene members in response to abiotic stresses (heat, cold, drought or salt) in tomato (Solanum lycopersicum L.) highlights member-specific dynamics relevant to each stress (2019), Genes (Basel), 10, 683 .
[Wang 2019] Wang, J.; Hu, T.; Wang, W.; Hu, H.; Wei, Q.; Wei, X.; Bao, C. Bioinformatics analysis of the lipoxygenase gene family in radish (Raphanus sativus) and functional characterization in response to abiotic and biotic stresses (2019), Int. J. Mol. Sci., 20, 6095 .
[Maynard 2021] Maynard, D.; Chibani, K.; Schmidtpott, S.; Seidel, T.; Spross, J.; Viehhauser, A.; Dietz, K.J. Biochemical characterization of 13-lipoxygenases of Arabidopsis thaliana (2021), Int. J. Mol. Sci., 22, 10237 .
[Nagasaki 2022] Nagasaki, T.; Schuyler, A.J.; Zhao, J.; Samovich, S.N.; Yamada, K.; Deng, Y.; Ginebaugh, S.P.; Christenson, S.A.; Woodruff, P.G.; Fahy, J.V.; Trudeau, J.B.; Stoyanovsky, D.; Ray, A.; Tyurina, Y.Y.; Kagan, V.E.; Wenzel, S.E. 15LO1 dictates glutathione redox changes in asthmatic airway epithelium to worsen type 2 inflammation (2022), J. Clin. Invest., 132, e151685 .
[Coppey 2021] Coppey, L.; Obrosov, A.; Shevalye, H.; Davidson, E.; Paradee, W.; Yorek, M.A. Characterization of mice ubiquitously overexpressing human 15-lipoxygenase-1 effect of diabetes on peripheral neuropathy and treatment with menhaden oil (2021), J. Diabetes Res., 2021, 5564477 .
[Liburdi 2021] Liburdi, K.; Esti, M.; Petroselli, V.; Mendler-Drienyovszki, N.; Radicetti, E.; Mancinelli, R. Catalytic properties of lipoxygenase extracted from different varieties of Pisum sativum and Lens culinaris (2021), J. Food Biochem., 45, e13617 .
[Goftari 2019] Goftari, S.N.; Sadeghian, H.; Bahrami, A.R.; Maleki, F.; Matin, M.M. Stylosin and some of its synthetic derivatives induce apoptosis in prostate cancer cells as 15-lipoxygenase enzyme inhibitors (2019), Naunyn Schmiedebergs Arch. Pharmacol., 392, 1491-1502 .
[Block 2020] Block, A.K.; Xin, Z.; Christensen, S.A. The 13-lipoxygenase MSD2 and the omega-3 fatty acid desaturase MSD3 impact Spodoptera frugiperda resistance in Sorghum (2020), Planta, 252, 62 .
[Menga 2020] Menga, V.; Trono, D. The molecular and functional characterization of the durum wheat lipoxygenase TdLOX2 suggests its role in hyperosmotic stress response (2020), Plants (Basel), 9, 1233 .
[Qian 2017] Qian, H.; Xia, B.; He, Y.; Lu, Z.; Bie, X.; Zhao, H.; Zhang, C.; Lu, F. Expression, purification, and characterization of a novel acidic lipoxygenase from Myxococcus xanthus (2017), Protein Expr. Purif., 138, 13-17 .